Organism: Silicibacter TM1040
Source: RegPrecise 3
Regulator type: RNA regulatory element
Size: 1 genes in 1 operons
Method: comparative genomics reconstruction; positions are relative to the first gene's start codon

Regulated operons:
- rpsO. Element: GGGCCTGCGCTGGAC... at -63 (score 15.3). Genes: rpsO (TM1040_0081): SSU ribosomal protein S15p (S13e).

Regulon: S15 regulon
Biological process: Ribosome biogenesis
Regulator family: RF00114
Regulog: S15 - Rhodobacterales
